Organism: Arabidopsis thaliana
Source: PlantGSEA

Genes (13):
AST56 AST91 MOT1 MOT2 SULTR1;1 SULTR1;2 SULTR1;3 SULTR2;1 SULTR3;2 SULTR3;4 SULTR3;5 SULTR4;1 SULTR4;2

Gene list: INORGANIC_SOLUTE_COTRANSPORTERS_PUTATIVE_SULFATE_TRANSPORTER_FAMILY
Inorganic Solute Cotransporters ,Putative sulfate transporter family
Collection: other
